UDP-2-N-[(3R)-3-hydroxyoctadecanoyl]-3-O-[(3R)-3-hydroxyhexadecanoyl]-alpha-D-glucosamine (cpd46201) in ModelSEED biochemistry

formula C49H87N3O20P2, charge -2, mass 1100.182; SMILES CCCCCCCCCCCCCCC[C@@H](O)CC(=O)N[C@H]1[C@@H](OP(=O)([O-])OP(=O)([O-])OC[C@H]2O[C@@H](n3ccc(=O)[nH]c3=O)[C@H](O)[C@@H]2O)O[C@H](CO)[C@@H](O)[C@@H]1OC(=O)C[C@H](O)CCCCCCCCCCCCC; InChIKey PYTVJBBRAJLCLM-VCEQBLAZSA-L

MetaCyc CPD-24807

Formed in:
- R-3-hydroxystearoyl-ACPs + UDP-3-O-[(3R)-3-hydroxy-hexadecanoyl]-alpha-D-glucosamine <=> H+ + ACP + UDP-2-N-[(3R)-3-hydroxyoctadecanoyl]-3-O-[(3R)-3-hydroxyhexadecanoyl]-alpha-D-glucosamine (rxn57393)
Consumed in:
- H2O + UDP-2-N-[(3R)-3-hydroxyoctadecanoyl]-3-O-[(3R)-3-hydroxyhexadecanoyl]-alpha-D-glucosamine => 2 H+ + UMP + lipid X (H. pylori) (rxn59538)
- UDP-2-N-[(3R)-3-hydroxyoctadecanoyl]-3-O-[(3R)-3-hydroxyhexadecanoyl]-alpha-D-glucosamine + lipid X (H. pylori) <=> UDP + H+ + lipid A disaccharide (H. pylori) (rxn60609)